Myeloproliferative neoplasm (MPN)-associated calreticulin (CALR) mutants bind to TPO-R and activate JAK2 signaling in the absence of thrombopoietin (TPO) ligand
The Thrombopoietin Receptor: Structural Basis of Traffic and Activation by Ligand, Mutations, Agonists, and Mutated Calreticulin. Leila N. Varghese, et al. Front Endocrinol (Lausanne). 2017;8:59. PMC5374145, F3

Myeloproliferative neoplasm (MPN)-associated calreticulin (CALR) mutants bind to TPO-R and activate JAK2 signaling in the absence of thrombopoietin (TPO) ligand. CALR mutants that result from one base pair shifts in the reading frame in exon 9 have a novel positively charged tail (*). These CALR mutants bind to the N-glycosylated extracellular domain of TPO-R, and such complexes in the secretory pathway and at the cell surface activate JAK2. This results in persistent activation of STAT5 (as shown here) and also STAT1, STAT3, mitogen-activated protein kinase (MAPK)/ERK and phosphatidylinositol-3 kinase (PI3K)/AKT pathways. Wild-type CALR (left), on the other hand, is retained in the endoplasmic reticulum, due to the presence of its KDEL sequence (lacking in MPN-associated mutant CALR) and does not activate TPO-R.

Text mining of the figure suggests these Homo sapiens genes: JAK2, CALR, MPL
